Text mining of the figure suggests these Homo sapiens genes: DICER1, DROSHA, DGCR8, SCPEP1

Caption: Multiple components of the RNAi cascade are critical toward maturation of miRNA and siRNA complexes in humans. Altered expression of these entities is associated with poor outcomes and may limit RNAi function in cells. Introduction of exogenous RNAi sequences, such as siRNA, that bypass this machinery, may provide a novel pathway toward drug development in cancer therapeutics.
Paper: The Dicey Role of Dicer: Implications for RNAi Therapy. William M. Merritt, et al. Cancer Res. ;70(7):2571-2574. PMC3170915, F1
Pathway figure: Multiple components of the RNAi cascade are critical toward maturation of miRNA and siRNA complexes in humans
